(2E,17Z,20Z,23Z,26Z)-dotriacontapentaenoyl-CoA (cpd40723) in ModelSEED biochemistry

formula C53H84N7O17P3S, charge -4; SMILES CCCCC/C=C\C/C=C\C/C=C\C/C=C\CCCCCCCCCCCCC/C=C/C(=O)SCCNC(=O)CCNC(=O)[C@H](O)C(C)(C)COP(=O)([O-])OP(=O)([O-])OC[C@H]1O[C@@H](n2cnc3c(N)ncnc32)[C@H](O)[C@@H]1OP(=O)([O-])[O-]; InChIKey JUNGIIYCLWKIRQ-DDUAQYCJSA-J

Synonyms: (2E,17Z,20Z,23Z,26Z)-dotriacontapentaenoyl-coenzyme A(4-); 2trans,17cis,20cis,23cis,26cis-dotriacontapentaenoyl-CoA(4-); 3'-phosphonatoadenosine 5'-{3-[(3R)-4-({3-[(2-{[(2E,17Z,20Z,23Z,26Z)-dotriaconta-2,17,20,23,26-pentaenoyl]sulfanyl}ethyl)amino]-3-oxopropyl}amino)-3-hydroxy-2,2-dimethyl-4-oxobutyl] diphosphate}

ChEBI 76434

Formed in:
- (3R)-hydroxy-(17Z,20Z,23Z,26Z)-dotriacontatetraenoyl-CoA <=> H2O + (2E,17Z,20Z,23Z,26Z)-dotriacontapentaenoyl-CoA (rxn50975)
Consumed in:
- NADPH + H+ + (2E,17Z,20Z,23Z,26Z)-dotriacontapentaenoyl-CoA => NADP + (17Z,20Z,23Z,26Z)-dotriacontatetraenoyl-CoA (rxn50976)